Reaction: 3 oxo 5Z 8Z tetradec dienyl CoA (MNXM1091880) + CoA (MNXM727276) = Cis cis dodedec 3 6 dienoyl CoA (MNXM1092822) + acetyl-CoA (MNXM1104266)
Not balanced or not checked.

The same reaction in each source database:
- BiGG: Acetyl-CoA + Cis cis dodedec 3 6 dienoyl CoA = Coenzyme A + 3 oxo  5Z 8Z  tetradec dienyl CoA

Names: Acetyl CoA C acyltransferase cis cis dodedec 3 6 dienoyl CoA

Source identifiers: BiGG KAT31
MetaNetX MNXR159072
